Pathway figure: Crosstalk between Wnt, Cdh1, Bmp, TgfB and Fgf signaling pathways in orofacial clefts
Paper: Wnt signaling in orofacial clefts: crosstalk, pathogenesis and models. Kurt Reynolds, et al. Dis Model Mech. 2019 Feb 1;12(2):dmm037051. PMC6398499, F2
Automatic matches of the figure's words to Homo sapiens gene names (unchecked): BMP7, BMP4, ACVR1, SHH, CDH1, MSX1, TGFB1, TGFB2, TGFB3, TGFBR3, PAX9, GRHL3, IRF6, SPRY2, FGFR1, FGFR2
Automatic matches of the figure's words to Mus musculus gene names (unchecked): Bmp7, Bmp4, Acvr1, Shh, Cdh1, Msx1, Tgfb1, Tgfb2, Tgfb3, Tgfbr3, Pax9, Grhl3, Irf6, Fgf8, Spry2, Fgf9, Fgf10, Fgf18, Fgfr1, Fgfr2

Caption: Crosstalk between Wnt, Cdh1, Bmp, Tgfβ and Fgf signaling pathways in orofacial clefts. In lip and palate primordia, the cell adhesion molecule Cdh1 may negatively regulate canonical Wnt signaling, which may interact with Bmp signaling through the common targets Msx1/Msx2. Wnt signaling also regulates Tgfβ signaling in palatogenesis. Tgfβ signaling modulates the orofacial cleft-causing gene Irf6, which may also be regulated by Wnt signaling through p63. Moreover, Wnt signaling can activate Fgf signaling, which modulates Pax9 to repress Dkk protein, an inhibitory ligand of Lrp6 in the canonical Wnt pathway, forming a positive-feedback regulatory loop during orofacial development. The Spry protein family is known to inhibit Fgf signaling. Grhl3 and Irf6 are well-known candidates for Van der Woude syndrome, a syndromic form of CLP. However, their regulation by Wnt has yet to be elucidated. The phenotypic outcomes of the key signaling components, demonstrated in mutant mouse models, are marked as per the figure key.
